3-dehydro-bile acid Delta4,6-reductase
EC 1.3.1.114
Class: Oxidoreductases > Acting on the CH-CH group of donors > With NAD+ or NADP+ as acceptor
Systematic name: 3-oxocholan-24-oyl-CoA Delta4,6-oxidoreductase
Also called: baiN (gene name)

Reaction:
- (1) 3-oxocholan-24-oyl-CoA + NAD+ = 3-oxochol-4-en-24-oyl-CoA + NADH + H+
- (2) 3-oxochol-4-en-24-oyl-CoA + NAD+ = 3-oxochol-4,6-dien-24-oyl-CoA + NADH + H+
- (3) 12alpha-hydroxy-3-oxocholan-24-oyl-CoA + NAD+ = 12alpha-hydroxy-3-oxochol-4-en-24-oyl-CoA + NADH + H+
- (4) 12alpha-hydroxy-3-oxochol-4-en-24-oyl-CoA + NAD+ = 12alpha-hydroxy-3-oxochol-4,6-dien-24-oyl-CoA + NADH + H+

Reactions in KEGG:
- 3-Oxocholan-24-oyl-CoA + NAD+ <=> 3-Oxochol-4-en-24-oyl-CoA + NADH + H+ (R12105)
- 3-Oxochol-4-en-24-oyl-CoA + NAD+ <=> 3-Oxochola-4,6-dien-24-oyl-CoA + NADH + H+ (R12106)
- 12alpha-Hydroxy-3-oxocholan-24-oyl-CoA + NAD+ <=> 12alpha-Hydroxy-3-oxochol-4-en-24-oyl-CoA + NADH + H+ (R12107)
- 12alpha-Hydroxy-3-oxochol-4-en-24-oyl-CoA + NAD+ <=> 12alpha-Hydroxy-3-oxochola-4,6-dien-24-oyl-CoA + NADH + H+ (R12108)

Substrates:
- 3-oxocholan-24-oyl-CoA; NAD+; 3-oxochol-4-en-24-oyl-CoA; 12alpha-hydroxy-3-oxocholan-24-oyl-CoA; 12alpha-hydroxy-3-oxochol-4-en-24-oyl-CoA

Products:
- 3-oxochol-4-en-24-oyl-CoA; NADH; H+; 3-oxochol-4,6-dien-24-oyl-CoA; 12alpha-hydroxy-3-oxochol-4-en-24-oyl-CoA; 12alpha-hydroxy-3-oxochol-4,6-dien-24-oyl-CoA

Pathways:
- Secondary bile acid biosynthesis (map00121)

Comment:
- Contains flavin. The enzyme, characterized from the bacterium Clostridium scindens, participates in the bile acid 7alpha-dehydroxylation pathway. The enzyme catalyses two subsequent reductions of the double bonds within the bile acid A/B rings, following 7alpha-dehydration.

Orthologs:
- 3-dehydro-bile acid Delta4,6-reductase (baiN, K07007)

History:
- EC 1.3.1.114 created 2018

References:
- Harris SC et al. Identification of a gene encoding a flavoprotein involved in bile acid metabolism by the human gut bacterium Clostridium scindens ATCC 35704. Biochim Biophys Acta 1863:276-283 (2018) PMID:29217478
